A biochemical reaction

Equation
Cocaine + H2O <=> Ecgonine methyl ester + Benzoate

Compounds
* H2O (C00001, H2O)
* Benzoate (C00180, C7H6O2)
* Cocaine (C01416, C17H21NO4)
* Ecgonine methyl ester (C12448, C10H17NO3)

Substrate-product pairs
* Cocaine / Ecgonine methyl ester (RC00055)
* Benzoate / Cocaine (RC00523)

Pathways
* Tropane, piperidine and pyridine alkaloid biosynthesis (map00960)
* Metabolic pathways (map01100)
* Biosynthesis of secondary metabolites (map01110)

This reaction is cocaine benzoylhydrolase.
KEGG reaction R06728

Enzymes
* carboxylesterase (EC 3.1.1.1)
* cocaine esterase (EC 3.1.1.84)

Orthologs
* carboxylesterase 1 (CES1, K01044): human CES1

Comment
* cocaine esterase

Cross-references
* RHEA: 27509
